Organism: Bacillus amyloliquefaciens (strain ATCC 23350 / DSM 7 / BCRC 11601 / CCUG 28519 / NBRC 15535 / NRRL B-14393 / F)

Sub-pathway: pimeloyl-CoA from pimelate
Step 1 of 1: 6-carboxyhexanoate--CoA ligase, gene bioW (BAMF_1924), UniProt E1UV19, EC 6.2.1.14
  heptanedioate + ATP + CoA = 6-carboxyhexanoyl-CoA + AMP + diphosphate [RHEA:14781]
  Cofactors: Mg(2+)
  Function: Catalyzes the transformation of pimelate into pimeloyl-CoA with concomitant hydrolysis of ATP to AMP.
  Evidence for the pathway: by sequence model

Pathway: pimeloyl-CoA biosynthesis (metabolic intermediate metabolism) in Bacillus amyloliquefaciens (strain ATCC 23350 / DSM 7 / BCRC 11601 / CCUG 28519 / NBRC 15535 / NRRL B-14393 / F).
